Hdac1: innate immunity interactions
Curated in InnateDB. Organism: Mus musculus.

Daxx physically associates with Hdac1 (physical association). anti bait coimmunoprecipitation, peritoneal macrophage, PMID 24550390
Hdac1 physically associates with Alpl promoter (physical association; Alpl DNA). chromatin immunoprecipitation assay, fibroblast, embryonic fibroblast cell line, PMID 22270475
Hdac1 physically associates with Il6 promoter (physical association; Il6 DNA). chromatin immunoprecipitation assay, peritoneal macrophage, PMID 24550390